MNXR197750: precorrin-6A synthase (deacetylating)

Reaction: S-adenosyl-L-homocysteine (MNXM1102167) + precorrin-6A (MNXM1368320) + 2 H(+) (MNXM1) + acetate (MNXM26) = S-adenosyl-L-methionine (MNXM1363767) + precorrin-5 (MNXM729931) + H2O (WATER)
Mass and charge balanced.
Compounds:
- S-adenosyl-L-homocysteine (MNXM1102167; chebi:57856), C14H20N6O5S, charge 0, SMILES NC1=NC=NC2=C1N=CN2[C@@H]1O[C@H](CSCC[C@H]([NH3+])C(=O)[O-])[C@@H](O)[C@H]1O
- precorrin-6A (MNXM1368320; chebi:77872), C44H47N4O16, charge -7, SMILES C[C@]1(CCC(=O)[O-])C2=NC(=C1CC(=O)[O-])[C@]1(C)N/C(=C\C3=[NH+]C(=C(CCC(=O)[O-])[C@]3(C)CC(=O)[O-])C[C@]3(C)N=C(C2)C(CCC(=O)[O-])=C3CC(=O)[O-])[C@@H](CCC(=O)[O-])[C@]1(C)CC(=O)[O-]
- H(+) (MNXM1; mnx:PROTON), H, charge 1, SMILES [H+]
- acetate (MNXM26; chebi:30089), C2H3O2, charge -1, SMILES CC(=O)[O-]
- S-adenosyl-L-methionine (MNXM1363767; chebi:59789), C15H23N6O5S, charge 1, SMILES C[S+](CC[C@H]([NH3+])C(=O)[O-])C[C@H]1O[C@@H](N2C=NC3=C2N=CN=C3N)[C@H](O)[C@@H]1O
- precorrin-5 (MNXM729931; chebi:77871), C45H47N4O17, charge -7, SMILES CC(=O)C12N/C(=C\C3=[NH+]C(=C(CCC(=O)[O-])[C@]3(C)CC(=O)[O-])C[C@]3(C)N=C(CC4=NC1=C(CC(=O)[O-])[C@@]4(C)CCC(=O)[O-])C(CCC(=O)[O-])=C3CC(=O)[O-])[C@@H](CCC(=O)[O-])[C@]2(C)CC(=O)[O-]
- H2O (WATER; mnx:WATER), H2O, charge 0, SMILES [H]O[H]
EC numbers: 2.1.1.152 (precorrin-6A synthase (deacetylating))

The same reaction in each source database:
- KEGG R05219: Precorrin 6X + Acetate + S-Adenosyl-L-homocysteine <=> Precorrin 5 + S-Adenosyl-L-methionine + H2O
- MetaCyc R322-RXN: S-adenosyl-L-methionine + precorrin-5 + H2O => 2 H+ + precorrin-6A + S-adenosyl-L-homocysteine + acetate
- Rhea 18261: precorrin-5 + S-adenosyl-L-methionine + H2O = precorrin-6A + acetate + S-adenosyl-L-homocysteine + 2 H(+)
